# 2-Oxo-7-methylthioheptanoic acid
KEGG compound C17220
Also called: 7-(Methylthio)-2-oxo-heptanoic acid

Properties:
Formula: C8H14O3S
Exact mass: 190.0664
Mol weight: 190.26

Reactions:
3-(4'-Methylthio)butylmalic acid + NAD+ <=> 2-Oxo-7-methylthioheptanoic acid + CO2 + NADH + H+ (R08629, EC 1.1.1.-)
2-Oxo-7-methylthioheptanoic acid + L-Amino acid <=> Trihomomethionine + 2-Oxo acid (R08630, EC 2.6.1.-)
2-Oxo-7-methylthioheptanoic acid + Acetyl-CoA + H2O <=> 2-(5'-Methylthio)pentylmalic acid + CoA (R08631, EC 2.3.3.17)

Pathways:
2-Oxocarboxylic acid metabolism (map01210)

Classification:
Lipids > FA  Fatty acyls > FA01 Fatty Acids and Conjugates > FA0106 Oxo fatty acids

Cross-references:
PubChem: 96023628
ChEBI: 80968
KNApSAcK: C00007645
J-GLOBAL: J2.806.002E
